Plpp3 (MGI:MGI:1915166)
GO-CAM causal activity model. Organism: Mus musculus.

Annotated activities:
- Plpp3 has integrin binding [direct assay: PMID 16099422]
- Plpp3 has lipid phosphatase activity [mutant phenotype: PMID 12925589]
- Plpp3 acts causally upstream of or within phospholipid metabolic process [mutant phenotype: PMID 12925589]
- Plpp3 acts causally upstream of or within positive regulation of peptidyl-tyrosine phosphorylation [direct assay: PMID 16099422]
- Plpp3 acts causally upstream of or within cell adhesion [direct assay: PMID 16099422]
- Plpp3 acts causally upstream of or within regulation of sphingolipid mediated signaling pathway [mutant phenotype: PMID 21319224]
- Plpp3 acts causally upstream of or within gastrulation with mouth forming second [mutant phenotype: PMID 12925589]
- Plpp3 acts causally upstream of or within Bergmann glial cell differentiation [mutant phenotype: PMID 21319224]
- Plpp3 acts causally upstream of or within regulation of Wnt signaling pathway [direct assay: PMID 12925589]
- Plpp3 acts causally upstream of or within blood vessel development (occurs in extraembryonic vascular system) [mutant phenotype: PMID 12925589]
- Plpp3 acts causally upstream of or within cell-cell adhesion [direct assay: PMID 16099422]
- Plpp3 has sphingosine-1-phosphate phosphatase activity; occurs in Bergmann glial cell; occurs in cerebellum [mutant phenotype: PMID 21319224]
Other statements:
- Plpp3 (located in plasma membrane (part of Bergmann glial cell)) [direct assay: PMID 21319224]